Pathway: L-tryptophan biosynthesis
Organism: Dichelobacter nodosus (strain VCS1703A)

Class: Amino-acid biosynthesis

Sub-pathway: L-tryptophan from chorismate
Step 4 of 5: Indole-3-glycerol phosphate synthase, gene trpC (DNO_0585), UniProt A5EVG3, EC 4.1.1.48
  1-(2-carboxyphenylamino)-1-deoxy-D-ribulose 5-phosphate + H(+) = (1S,2R)-1-C-(indol-3-yl)glycerol 3-phosphate + CO2 + H2O [RHEA:23476]
  Evidence for the pathway: by sequence model
